Pathway figure: FAM134B in diabetes and proinsulin clearance
Paper: FAM134B in Cellular Homeostasis: Bridging Endoplasmic Reticulum-Phagy to Human Diseases. Ning Chen, et al. Int J Biol Sci. 2025;21(12). PMC12435581, F5
Possible Homo sapiens genes, matched automatically to the figure's text: UVRAG, ATL3, ERO1A, RTN3, SEC62, TFEB

Caption: Regulation of FAM134B in diabetes and proinsulin clearance. High glucose levels in diabetes induce ER stress, activating ER-phagy pathways associated with RTN3L and SEC62 while simultaneously inhibiting FAM14B, leading to cell death and potential DCM. Chlorogenic acid has been shown to reduce ER stress and cell death in DCM models by upregulating FAM134B expression. In DKD, a reduction in ER-phagy in renal tubular cells is observed, primarily as a result of decreased levels of PACS-2 and FAM134B. PACS-2 plays a crucial role in TFEB nuclear translocation, which subsequently enhances FAM134B expression. The absence of PACS-2 exacerbates kidney damage in DKD by impairing ER-phagy via the TFEB/FAM134B pathway. UVRAG plays a role in proinsulin aggregate clearance, modulating ER-phagy through interactions with cargo receptors, including FAM134B, ATL3, and RTN3L. This process facilitates Atg8 protein recruitment and promotes receptor oligomerization, enhancing the efficient assembly of ER-phagy sites
